Organism: Homo sapiens

Complexes listed under this subunit:
1. [this subunit] x2 [PDB; PDB:2vkp]

Subunit: BTBD6